Organism: Staphylococcus aureus (strain N315)

Member: Lipoprotein signal peptidase, gene lspA (SA1039), UniProt P65267, EC 3.4.23.36
  Release of signal peptides from bacterial membrane prolipoproteins. Hydrolyzes -Xaa-Yaa-Zaa-|-(S,diacylglyceryl)Cys-, in which Xaa is hydrophobic (preferably Leu), and Yaa (Ala or Ser) and Zaa (Gly or Ala) have small, neutral side chains.
  Location: Cell membrane; Multi-pass membrane protein
  Evidence for the pathway: by sequence model

Pathway: lipoprotein biosynthesis (signal peptide cleavage) (protein modification) in Staphylococcus aureus (strain N315).
